Poxviridae probable FAD-linked sulfhydryl oxidase
KEGG ortholog K25965
EC: 1.8.3.2

Pathways:
* Virion - Orthopoxvirus (map03268)

Functional classification:
* KEGG Orthology (KO) > Brite Hierarchies > Viral protein families > Viral proteins
* Enzymes > 1. Oxidoreductases > 1.8  Acting on a sulfur group of donors > 1.8.3  With oxygen as acceptor > 1.8.3.2  thiol oxidase
* Viral proteins > dsDNA viruses > Poxviridae

Cross-references:
* GO: 0016972

References:
* Ahn BY et al. Identification of rpo30, a vaccinia virus RNA polymerase gene with structural similarity to a eucaryotic transcription elongation factor. Mol Cell Biol 10:5433-41 (1990) PMID:2398897
* Senkevich TG et al. Complete pathway for protein disulfide bond formation encoded by poxviruses. Proc Natl Acad Sci U S A 99:6667-72 (2002) doi:10.1073/pnas.062163799
